Target: SLC25A33
Organism: Homo sapiens
Identifier: Q9BSK2
Protein name: Solute carrier family 25 member 33

Regulation collected from pathway and interaction resources:
- SMARCA4 (SWI/SNF-related matrix-associated actin-dependent regulator of chromatin subfamily A member 4) regulates transcription of SLC25A33 [PAZAR; PMID 19505939]

Intercellular roles and location: intracellular, receptor, transmembrane, transmembrane predicted